DMRTA2: pathway-derived functional interactions
Reactome functional interaction network. Organism: Homo sapiens.

DMRTA2 is acted on by [expression control] CTBP2, TCF12.